Glycerate kinase (GLYCTK, UniProt Q8IVS8)

Organism: Homo sapiens
EC: 2.7.1.31

Reactions catalysed
3-Phosphoglyceric acid + Adenosine triphosphate <=> Glyceric acid + Adenosine diphosphate
Glyceric acid + Adenosine triphosphate <=> 3-Phosphoglyceric acid + Adenosine diphosphate